TIMM8B (Homo sapiens): relations recorded in Comparative Toxicogenomics Database
Gene-to-gene relations here were derived automatically, often by joining two papers through a shared chemical. They need not mean that one gene acts on the other.

TIMM8B has its expression controlled by FGF2 [PMID 37664457]; PON1 [PMID 21673326].
TIMM8B is affected by Arsenic [PMID 25304211]; CD437 [PMID 12958071]; CGP 52608 [PMID 28238834]; FR900359 [PMID 37730182]; Lactic Acid [PMID 30851411]; N(alpha)-methyl-L-tryptophan [PMID 31054353]; Selenium [PMID 19244175]; aflatoxin B1 [PMID 27153756]; bisphenol A [PMID 25047013, 25181051, 30903817, 32156529, 38074096]; cannabidiol [PMID 27714895]; cobalt dichloride [PMID 19376846]; copper(II) sulfate [PMID 19549813]; dexamethasone [PMID 25047013]; diazinon [PMID 22964155]; diuron [PMID 21551480, 35967413]; doxorubicin [PMID 29803840]; hydralazine [PMID 17183730]; ivermectin [PMID 32959892]; lead(0) [PMID 19921347]; methyl methanesulfonate [PMID 23649840]; perfluorooctanoic acid [PMID 26879310]; sodium arsenite [PMID 29361514, 34032870]; sunitinib [PMID 31533062]; temozolomide [PMID 31758290]; valproic acid [PMID 17183730, 23179753, 25979313, 27188386, 28001369].
TIMM8B is in a complex with RORA.